Pathway: phospholipid metabolism
Organism: Escherichia coli (strain ATCC 8739 / DSM 1576 / NBRC 3972 / NCIMB 8545 / WDCM 00012 / Crooks)

Class: Lipid metabolism

Member: Phosphate acyltransferase, gene plsX (EcolC_2511), UniProt B1IV13, EC 2.3.1.274
  a fatty acyl-[ACP] + phosphate = an acyl phosphate + holo-[ACP] [RHEA:42292]
  Location: Cytoplasm
  Function: Catalyzes the reversible formation of acyl-phosphate (acyl-PO(4)) from acyl-[acyl-carrier-protein] (acyl-ACP). This enzyme utilizes acyl-ACP as fatty acyl donor, but not acyl-CoA.
  Evidence for the pathway: by sequence model
Member: Glycerol-3-phosphate acyltransferase, gene plsY (EcolC_0640), UniProt B1IRQ7, EC 2.3.1.15, 2.3.1.n5
  sn-glycerol 3-phosphate + an acyl-CoA = a 1-acyl-sn-glycero-3-phosphate + CoA [RHEA:15325]
  a fatty acyl-[ACP] + sn-glycerol 3-phosphate = a 1-acyl-sn-glycero-3-phosphate + holo-[ACP] [RHEA:42300]
  Location: Cell inner membrane; Multi-pass membrane protein
  Evidence for the pathway: by sequence model
